Caption: Enzymatic synthesis of psilocybin. Black arrows represent the natural pathway and the pathway implemented by Milne et al. in S. cerevisiae.[] Dashed arrows represent synthetic the pathway that exploits the promiscuity of TrpS to synthesize 4-hydroxyTrp from 4-hydroxindole.[,]
Paper: Tryptophan Synthase: Biocatalyst Extraordinaire. Ella Watkins-Dulaney, et al. Chembiochem. ;22(1):5-16. PMC7935429, SF10
Pathway figure: Tryptophan Synthase: Biocatalyst Extraordinaire
